SynGO synapse annotation of Itpka
GO-CAM causal activity model. Organism: Rattus norvegicus.
Rationale: Fig.1: "IP3K-A accumulates in dendritic spines upon LTP induction" Fig.6: "IP3K-A recruits activated Rac1 onto F-actin fibers" - "Furthermore, p-PAK-IRs were dramatically merged with overexpressed GFP-IP3K-A signals, which are localized on the F-actin in the head of dendritic protrusions (Figure 3A and Figure 6C), suggesting that IP3K-A-dependent targeting of activated Rac onto F-actin cytoskeleton also occurs in neurons.". Experimental description: - "Cell culture: The rat hippocampus (embryonic, 18.5 days) was dissected..." - "To construct pEGFP-tagged wild-type and deletion and point mutants of IP3K-A (Genbank access #NM-031045)" --> rat - Fig.7: "IP3K-A knockout mice"

Annotated activities:
1. activity of Itpka [PMID 19890013]
   occurs in: postsynaptic actin cytoskeleton (part of glutamatergic synapse (part of hippocampal formation)) [PMID 19890013]

Gene products: Itpka